Reaction: NADH + acetyl-CoA + FADH2 + pentadecanoyl-CoA + 3 H(+) = heptadecanoyl-CoA + FAD + CoA + NAD(+) + H2O
Mass and charge balanced.
Compounds:
- NADH (MNXM10; chebi:57945), C21H27N7O14P2, charge -2, SMILES NC(=O)C1=CN([C@@H]2O[C@H](COP(=O)([O-])OP(=O)([O-])OC[C@H]3O[C@@H](N4C=NC5=C4N=CN=C5N)[C@H](O)[C@@H]3O)[C@@H](O)[C@H]2O)C=CC1
- acetyl-CoA (MNXM1104266; chebi:57288), C23H34N7O17P3S, charge -4, SMILES CC(=O)SCCNC(=O)CCNC(=O)[C@H](O)C(C)(C)COP(=O)([O-])OP(=O)([O-])OC[C@H]1O[C@@H](N2C=NC3=C2N=CN=C3N)[C@H](O)[C@@H]1OP(=O)([O-])[O-]
- FADH2 (MNXM1105762; chebi:58307), C27H33N9O15P2, charge -2, SMILES CC1=CC2=C(C=C1C)N(C[C@H](O)[C@H](O)[C@H](O)COP(=O)([O-])OP(=O)([O-])OC[C@H]1O[C@@H](N3C=NC4=C3N=CN=C4N)[C@H](O)[C@@H]1O)C1=C(N2)C(=O)NC(=O)N1
- pentadecanoyl-CoA (MNXM1370960; chebi:74309), C36H60N7O17P3S, charge -4, SMILES CCCCCCCCCCCCCCC(=O)SCCNC(=O)CCNC(=O)[C@H](O)C(C)(C)COP(=O)([O-])OP(=O)([O-])OC[C@H]1O[C@@H](N2C=NC3=C2N=CN=C3N)[C@H](O)[C@@H]1OP(=O)([O-])[O-]
- H(+) (MNXM1; mnx:PROTON), H, charge 1, SMILES [H+]
- heptadecanoyl-CoA (MNXM1104779; chebi:74307), C38H64N7O17P3S, charge -4, SMILES CCCCCCCCCCCCCCCCC(=O)SCCNC(=O)CCNC(=O)[C@H](O)C(C)(C)COP(=O)([O-])OP(=O)([O-])OC[C@H]1O[C@@H](N2C=NC3=C2N=CN=C3N)[C@H](O)[C@@H]1OP(=O)([O-])[O-]
- FAD (MNXM1364149; chebi:57692), C27H33N9O15P2, charge 0, SMILES CC1=CC2=C(C=C1C)N(C[C@H](O)[C@H](O)[C@H](O)COP(=O)(O)OP(=O)(O)OC[C@H]1O[C@@H](N3C=NC4=C3N=CN=C4N)[C@H](O)[C@@H]1O)C1=NC(=O)NC(=O)C1=N2
- CoA (MNXM727276; chebi:57287), C21H32N7O16P3S, charge -4, SMILES CC(C)(COP(=O)([O-])OP(=O)([O-])OC[C@H]1O[C@@H](N2C=NC3=C2N=CN=C3N)[C@H](O)[C@@H]1OP(=O)([O-])[O-])[C@@H](O)C(=O)NCCC(=O)NCCS
- NAD(+) (MNXM8; chebi:57540), C21H26N7O14P2, charge -1, SMILES NC(=O)C1=CC=C[N+]([C@@H]2O[C@H](COP(=O)([O-])OP(=O)([O-])OC[C@H]3O[C@@H](N4C=NC5=C4N=CN=C5N)[C@H](O)[C@@H]3O)[C@@H](O)[C@H]2O)=C1
- H2O (WATER; mnx:WATER), H2O, charge 0, SMILES [H]O[H]

The same reaction in each source database:
- BiGG: Acetyl-CoA + Flavin adenine dinucleotide reduced + H+ + Nicotinamide adenine dinucleotide - reduced + Pentadecanoyl Coenzyme A = Coenzyme A + Flavin adenine dinucleotide oxidized + H2O H2O + Nicotinamide adenine dinucleotide + Heptadecanoyl coa
- VMH: Water + Nicotinamide adenine dinucleotide + Coenzyme A + Flavin adenine dinucleotide oxidized + heptadecanoyl coa => h + Nicotinamide adenine dinucleotide - reduced + Acetyl-CoA + Flavin adenine dinucleotide reduced + pentadecanoyl Coenzyme A

Names: Beta oxidation of long chain fatty acid (odd chain)

Source identifiers: BiGG FAOXC170150m, VMH FAOXC17C15m
MetaNetX MNXR99311
